OptFlux repository model iAbaylyiV4: D-glucarate degradation I
Organism: Acinetobacter baylyi ADP1
1 reaction and 1 gene.
The model file names no subsystems; reactions are grouped by the subsystem or pathway that their identifiers have in BiGG, VMH, KEGG or MetaCyc, so a group may be only a fragment of its pathway.

- d-glucarate => 5-keto-4-deoxy-d-glucarate + h2o in the cytosol. glucarate dehydratase, encoded by gudD [ACIAD0128].